Curated chemical-gene interactions, Comparative Toxicogenomics Database
Organism: Macaca fascicularis

Effects on cell and tissue processes:
- the compound results in increased vasodilation, in Carotid Arteries (PMID 16148612)
- Cholesterol inhibits the reaction [the compound results in increased vasodilation], in Carotid Arteries (PMID 16148612)
- olmesartan inhibits the reaction [Cholesterol inhibits the reaction [the compound results in increased vasodilation]], in Carotid Arteries (PMID 16148612)

Compound: Acetylcholine (MeSH D000109)
